A KEGG ortholog group

Name of this ortholog: Lactobacillus phage HNH endonuclease
KEGG ortholog K27454
